MNXR106838: methane,NADPH:oxygen oxidoreductase (hydroxylating)

Reaction: H(+) (MNXM1) + O2 (MNXM735438) + NADPH (MNXM738702) + methane (MNXM739586) = NADP(+) (MNXM5) + methanol (MNXM729799) + H2O (WATER)
Mass and charge balanced.
Compounds:
- H(+) (MNXM1; mnx:PROTON), H, charge 1, SMILES [H+]
- O2 (MNXM735438; chebi:15379), O2, charge 0, SMILES O=O
- NADPH (MNXM738702; chebi:57783), C21H26N7O17P3, charge -4, SMILES NC(=O)C1=CN([C@@H]2O[C@H](COP(=O)([O-])OP(=O)([O-])OC[C@H]3O[C@@H](N4C=NC5=C4N=CN=C5N)[C@H](OP(=O)([O-])[O-])[C@@H]3O)[C@@H](O)[C@H]2O)C=CC1
- methane (MNXM739586; chebi:16183), CH4, charge 0, SMILES [H]C([H])([H])[H]
- NADP(+) (MNXM5; chebi:58349), C21H25N7O17P3, charge -3, SMILES NC(=O)C1=CC=C[N+]([C@@H]2O[C@H](COP(=O)([O-])OP(=O)([O-])OC[C@H]3O[C@@H](N4C=NC5=C4N=CN=C5N)[C@H](OP(=O)([O-])[O-])[C@@H]3O)[C@@H](O)[C@H]2O)=C1
- methanol (MNXM729799; chebi:17790), CH4O, charge 0, SMILES [H]OC([H])([H])[H]
- H2O (WATER; mnx:WATER), H2O, charge 0, SMILES [H]O[H]
EC numbers: 1.14.13.25 (methane monooxygenase (soluble))

The same reaction in each source database:
- KEGG R01143 (methane,NADPH:oxygen oxidoreductase (hydroxylating)): Methane + Oxygen + NADPH + H+ <=> Methanol + NADP+ + H2O
- Rhea 13641: methane + NADPH + O2 + H(+) = methanol + NADP(+) + H2O
- ModelSEED rxn00844 (methane,NADPH:oxygen oxidoreductase (hydroxylating); R01143; methane hydroxylase; methane monooxygenase (soluble); methane,NAD(P)H:oxygen oxidoreductase (hydroxylating)): NADPH + O2 + H+ + Methane = H2O + NADP + Methanol
